Subunit: TRPV4
Organism: Homo sapiens

Complexes listed under this subunit:
1. TRPV4 x2 [PDB; PDB:4dx2, PDB:8t1d, PDB:8t1f, PDB:8t1b, PDB:8fca, PDB:8ju5, PDB:8ju6, PDB:8fc8]